RASGRP3 (RAS guanyl releasing protein 3 (calcium and DAG-regulated))
Signalling relations curated in SPIKE. Organism: Homo sapiens.

- Member of: GEFs (family)
- Upstream: PRKCB activates (+) RASGRP3 by phosphorylation [Teixeira 2003, PMID 12730099]
- Upstream: PRKCQ activates (+) RASGRP3 by phosphorylation [Teixeira 2003, PMID 12730099]
- Interacts with: YWHAQ (Y2H) [PMID 17145710, 17353931]